MGD1, Monogalactosyldiacylglycerol synthase 1 (Arabidopsis thaliana)
============================================================

Lipid-related gene in the LIPID MAPS Proteome Database (LMP010632). Gene ID 829306. UniProt O81770.

Synonyms: F11C18.2; MGD1; MGDA; monogalactosyl diacylglycerol synthase 1; MONOGALACTOSYLDIACYLGLYCEROL SYNTHASE; MONOGALACTOSYLDIACYLGLYCEROL SYNTHASE A
Alternate names: Monogalactosyldiacylglycerol synthase 1
EC Number: 2.4.1.46
Summary: Encodes an A-type monogalactosyldiacylglycerol (MGDG) synthase. It represents the isoform responsible for the bulk of MGDG synthesis in Arabidopsis.
Biophysicochemical Properties: pH dependence: Optimum pH is 7.5.;
Catalytic Activity: UDP-alpha-D-galactose + 1,2-diacyl-sn-glycerol = UDP + 3-beta-D-galactosyl-1,2-diacyl-sn-glycerol.
Disruption Phenotype: Plants show defects in chloroplast biogenesis and a dwarf and albino phenotype. The amount of monogalactosyldiacylglycerol was reduced by 98% in the mutant leaves, indicating that MGD2/MGD3 cannot compensate for loss of MGD1 function. {ECO:0000269 PubMed:10869420}.
Function: Involved in the synthesis of the major structural component of photosynthetic membranes. Required for proper thylakoid membrane biogenesis. Does not discriminate between prokaryotic (18:1/16:0) or eukaryotic (18:2/18:2) 1,2- diacylglycerol species, but operates with some preference for the prokaryotic one. {ECO:0000269 PubMed:10869420, ECO:0000269 PubMed:11171188, ECO:0000269 PubMed:11553816, ECO:0000269 PubMed:17940034}.
Induction: Induced by illumination and cytokinin treatment in etiolated seedlings. Not induced by phosphate deprivation. {ECO:0000269 PubMed:11553816, ECO:0000269 PubMed:14730084}.
Similarity: Belongs to the glycosyltransferase 28 family. {ECO:0000305}.
Subcellular Location: Plastid, chloroplast inner membrane {ECO:0000305 PubMed:11171188, ECO:0000305 PubMed:11553816}.
Subunit: Homodimer. {ECO:0000250}.
Tissue Specificity: Expressed in roots, stems, leaves, flowers, siliques and seeds. {ECO:0000269 PubMed:11171188, ECO:0000269 PubMed:11553816, ECO:0000269 PubMed:14730084}.
KEGG pathways: Glycerolipid metabolism; Metabolic pathways
BioCyc pathways: glycolipid biosynthesis; traumatin and (Z)-3-hexen-1-yl acetate biosynthesis
GO function: 1,2-diacylglycerol 3-beta-galactosyltransferase activity (IMP); carbohydrate binding (IEA); UDP-galactosyltransferase activity (TAS); UDP-glycosyltransferase activity (IDA)
GO process: embryo development ending in seed dormancy (IMP); glycolipid biosynthetic process (IDA); lipid glycosylation (IEA); thylakoid membrane organization (IMP)
GO component: chloroplast envelope (IDA); chloroplast inner membrane (IDA); plastid (IDA)
Domains: Diacylglycerol glucosyltransferase, N-terminal; Glycosyl transferase, family 28, C-terminal